Pathway figure: Research advances in nanomaterials with aromatic functional groups for the treatment of inflammatory bowel disease
Paper: Research advances in nanomaterials with aromatic functional groups for the treatment of inflammatory bowel disease. Juan He, et al. Front Bioeng Biotechnol. 2025;13(NA). PMC12234557, F4
Automatic matches of the figure's words to Homo sapiens gene names (unchecked): KEAP1, GABPA, NFE2L2, HMOX1, TNF, SOD1, SOD2, SOD3, CAT, CRAT, GLYAT

Caption: Procyanidin B2 alleviated the symptoms of DDS-induced ulcerative colitis by activating the Nrf2 signaling pathway and inhibiting the nuclear localization of p65
